MNXR179289: 3.5.2.17-RXN

Reaction: (S)-5-hydroxyisourate = (S)-2-oxo-4-hydroxy-4-carboxy-5-ureidoimidazoline
Not balanced or not checked.
EC numbers: 3.5.2.17 (hydroxyisourate hydrolase)

The same reaction in each source database:
- ModelSEED rxn30586 (3.5.2.17-RXN; reac_111): 5-Hydroxyisourate = 5-Hydroxy-2-oxo-4-ureido-2,5-dihydro-1H-imidazole-5-carboxylate
